KREMEN1 (kringle containing transmembrane protein 1)
Signalling relations curated in SPIKE. Organism: Homo sapiens.

- Interacts with: DKK1 (IP) [PMID 12050670]